probable two-component sensor probable histidine kinase (PA4982)

Organism: Pseudomonas aeruginosa PAO1
Location: Cytoplasmic Membrane
General function: signal transduction, phosphorelay signal transduction system, phosphorylation
Specific function: phosphorelay sensor kinase activity, signal transducer activity, transferase activity, transferring phosphorus-containing groups